Reaction: 2 Na(+) (MNXM27) [side 1] + guanidinoacetate (MNXM730869) [side 1] + chloride (MNXM735978) [side 1] = 2 Na(+) (MNXM27) [side 2] + guanidinoacetate (MNXM730869) [side 2] + chloride (MNXM735978) [side 2]
Mass and charge balanced. Transport between compartments.
Compounds:
- Na(+) (MNXM27; chebi:29101), Na, charge 1, SMILES [Na+]
- guanidinoacetate (MNXM730869; chebi:57742), C3H7N3O2, charge 0, SMILES NC(=[NH2+])NCC(=O)[O-]
- chloride (MNXM735978; chebi:17996), Cl, charge -1, SMILES [Cl-]

The same reaction in each source database:
- BiGG: Chloride [cytosol] + 2 Sodium [cytosol] + Guanidinoacetate [cytosol] = Chloride [extracellular] + 2 Sodium [extracellular] + Guanidinoacetate [extracellular]
- VMH: 2 Sodium [extracellular] + Chloride [extracellular] + guanidinoacetic acid [extracellular] => 2 Sodium [cytosol] + Chloride [cytosol] + guanidinoacetic acid [cytosol]

Names: Transport of Guanidinoacetic Acid

Source identifiers: BiGG GUDACtr, VMH GUDACtr
MetaNetX MNXR157980
